MNXR189189: S-Adenosyl-L-Methionine:Sarcosine N-Methyltransferase

Reaction: S-adenosyl-L-homocysteine + H(+) + N,N-dimethylglycine = S-adenosyl-L-methionine + sarcosine
Mass and charge balanced.
Compounds:
- S-adenosyl-L-homocysteine (MNXM1102167; chebi:57856), C14H20N6O5S, charge 0, SMILES NC1=NC=NC2=C1N=CN2[C@@H]1O[C@H](CSCC[C@H]([NH3+])C(=O)[O-])[C@@H](O)[C@H]1O
- H(+) (MNXM1; mnx:PROTON), H, charge 1, SMILES [H+]
- N,N-dimethylglycine (MNXM464; chebi:58251), C4H9NO2, charge 0, SMILES C[NH+](C)CC(=O)[O-]
- S-adenosyl-L-methionine (MNXM1363767; chebi:59789), C15H23N6O5S, charge 1, SMILES C[S+](CC[C@H]([NH3+])C(=O)[O-])C[C@H]1O[C@@H](N2C=NC3=C2N=CN=C3N)[C@H](O)[C@@H]1O
- sarcosine (MNXM300; chebi:57433), C3H7NO2, charge 0, SMILES C[NH2+]CC(=O)[O-]
EC numbers: 2.1.1.-; 2.1.1.156 (glycine/sarcosine N-methyltransferase); 2.1.1.157 (sarcosine/dimethylglycine N-methyltransferase); 2.1.1.162 (glycine/sarcosine/dimethylglycine N-methyltransferase)

The same reaction in each source database:
- BiGG HMR_4701 (S-Adenosyl-L-Methionine:Sarcosine N-Methyltransferase): S-Adenosyl-L-methionine + Sarcosine C3H7NO2 = S-Adenosyl-L-homocysteine + H+ + N,N-Dimethylglycine
- KEGG R07243 (S-adenosyl-L-methionine:sarcosine N-methyltransferase): S-Adenosyl-L-methionine + Sarcosine <=> S-Adenosyl-L-homocysteine + N,N-Dimethylglycine
- MetaCyc RXN-9679 (sarcosine N-methyltransferase; ApDMT; ApGSMT; GMT; GSDMT; GSMT; S-adenosyl-L-methionine:N,N-dimethylglycine N-methyltransferase; S-adenosyl-L-methionine:sarcosine N-methyltransferase; SDMT; glycine sarcosine N-methyltransferase; glycine sarcosine dimethylglycine N-methyltransferase; glycine-sarcosine methyltransferase; sarcosine dimethylglycine N-methyltransferase): S-adenosyl-L-methionine + sarcosine => H+ + S-adenosyl-L-homocysteine + N,N-dimethylglycine
- Rhea 15453: sarcosine + S-adenosyl-L-methionine = N,N-dimethylglycine + S-adenosyl-L-homocysteine + H(+)
- ModelSEED rxn05010 (S-adenosyl-L-methionine:sarcosine N-methyltransferase; ApDMT; ApGSMT; GMT; GSDMT; GSMT; R07243; S-adenosyl-L-methionine:N,N-dimethylglycine N-methyltransferase; SDMT; glycine sarcosine N-methyltransferase; glycine sarcosine dimethylglycine N-methyltransferase; glycine-sarcosine methyltransferase; sarcosine N-methyltransferase; sarcosine dimethylglycine N-methyltransferase; sarcosine-dimethylglycine methyltransferase): S-Adenosyl-L-methionine + Sarcosine = S-Adenosyl-homocysteine + H+ + Dimethylglycine
- VMH HMR_4701: h + S-Adenosyl-L-homocysteine + N,N-dimethylglycine => S-Adenosyl-L-methionine + Sarcosine
- VMH SARCSMT: S-Adenosyl-L-methionine + Sarcosine => h + S-Adenosyl-L-homocysteine + N,N-dimethylglycine
